FixJ regulon
Mesorhizobium sp. BNC1, RegPrecise 3

Biological process: Oxidative stress response
Effector: Oxygen
Regulator family: LuxR
Regulator locus tag: Meso_2223
Regulog: FixJ - Rhizobiales
Regulator type: Transcription factor
Regulation mode: activator
Size: 1 genes in 1 operons
Method: comparative genomics reconstruction; positions are relative to the first gene's start codon

Regulated operons:
- fixK. Site: CTACGTAGTTTCCCTTAG at -86 (score 5.2). Genes: fixK (Meso_2220): Nitrogen fixation and oxygen response transcriptional regulator FixK, Crp family.
